Text mining of the figure suggests these Mus musculus genes: ag, Apc, pc

Caption: Role of tertiary lymphoid organs in intrathecal synthesis. CNS TLO are able to mount a classical antigen-driven T and B-cell clonal response that is responsible for intrathecal synthesis against brain-borne (and possibly disease-relevant) antigens (, –) (upper part of figure). A hypothetical pathway (lower part of figure) may involve the non-specific recruitment of circulating plasmablasts (PB) and plasma cells (PC) from blood by CNS TLO. These disease-irrelevant PB may further differentiate after proliferation to PC, home in on survival niches provided by TLO and maintain the non-specific intrathecal Ig synthesis.
Paper: Does Disease-Irrelevant Intrathecal Synthesis in Multiple Sclerosis Make Sense in the Light of Tertiary Lymphoid Organs?. Mickael Bonnan. Front Neurol. 2014;5:27. PMC3949135, F2
Pathway figure: Role of tertiary lymphoid organs in intrathecal synthesis
